Pathway: tetrahydrofolate interconversion
Organism: Neisseria meningitidis serogroup C / serotype 2a (strain ATCC 700532 / DSM 15464 / FAM18)

Class: One-carbon metabolism

Member: Formate--tetrahydrofolate ligase, gene fhs (NMC0378), UniProt A1KS57, EC 6.3.4.3
  (6S)-5,6,7,8-tetrahydrofolate + formate + ATP = (6R)-10-formyltetrahydrofolate + ADP + phosphate [RHEA:20221]
  Evidence for the pathway: by sequence model
Member: Bifunctional protein FolD, gene folD (NMC2056), UniProt A1KWF4, EC 1.5.1.5, 3.5.4.9
  (6R)-5,10-methylene-5,6,7,8-tetrahydrofolate + NADP(+) = (6R)-5,10-methenyltetrahydrofolate + NADPH [RHEA:22812]
  (6R)-5,10-methenyltetrahydrofolate + H2O = (6R)-10-formyltetrahydrofolate + H(+) [RHEA:23700]
  Evidence for the pathway: by sequence model
Member: Serine hydroxymethyltransferase, gene glyA (NMC1017), UniProt Q9XAZ1, EC 2.1.2.1
  (6R)-5,10-methylene-5,6,7,8-tetrahydrofolate + glycine + H2O = (6S)-5,6,7,8-tetrahydrofolate + L-serine [RHEA:15481]
  Cofactors: pyridoxal 5'-phosphate
  Location: Cytoplasm
  Function: Catalyzes the reversible interconversion of serine and glycine with tetrahydrofolate (THF) serving as the one-carbon carrier. This reaction serves as the major source of one-carbon groups required for the biosynthesis of purines, thymidylate, methionine, and other important biomolecules. Also exhibits THF-independent aldolase activity toward beta-hydroxyamino acids, producing glycine and aldehydes, via a retro-aldol mechanism.
  Evidence for the pathway: by sequence model
